D-cycloserine biosynthesis

5 reactions in ModelSEED biochemistry, ordered through shared intermediates.

1. acetyl-CoA:L-serine O-acetyltransferase (rxn00423): Acetyl-CoA + L-Serine <=> CoA + O-Acetyl-L-serine. EC 2.3.1.30; dG'0 -1.6 +/- 0.0 kcal/mol (openTECR)
2. O-acetyl-L-serine:hydroxyurea 2-amino-2-carboxyethyltransferase (rxn40255): O-Acetyl-L-serine + Hydroxyurea <=> Acetate + H+ + O-Ureido-L-serine. EC 2.6.99.3
3. (2S)-2-amino-3-[(carbamoylamino)oxy]propanoate 2-epimerase (rxn40275): O-Ureido-L-serine <=> O-Ureido-D-serine. EC 5.1.1.19; dG'0 0.0 +/- 0.0 kcal/mol (eQuilibrator)
4. L-arginine,2-oxoglutarate:oxygen oxidoreductase (succinate-forming) (rxn22981): O2 + 2-Oxoglutarate + L-Arginine => CO2 + Succinate + L-hydroxyarginine
5. unnamed reaction (rxn46320): H2O + L-hydroxyarginine => Ornithine + Hydroxyurea. EC 3.5.3.25

Classes: Other Amino Acid Biosynthesis; Amino Acid Biosynthesis; Antibiotic Biosynthesis; Secondary Metabolite Biosynthesis